Regulog: UreR - Burkholderia
Species: Burkholderia
Database: RegPrecise 3
Regulator family: GntR/Others
Regulator type: Transcription factor
Genomes: Burkholderia mallei ATCC 23344 (3 genes); Burkholderia xenovorans LB400 (4 genes); Burkholderia vietnamiensis G4 (4 genes); Burkholderia pseudomallei K96243 (4 genes); Burkholderia cepacia AMMD (4 genes); Burkholderia phymatum STM815 (4 genes); Burkholderia sp. 383 (4 genes); Burkholderia glumae BGR1 (4 genes)
Most common sites: GCCGGTCAGACCGGC, GCCGGTCTGACCGGC, ACTGGTCCGACCAGT, GCCGGTCAGACCGCG, CGCGGTCTGACCGGC, ACTGGTCGGACCAGT

Regulated gene orthologs, most conserved first:
- ureR (Transcriptional regulator, GntR family): 8 of 8 genomes (BMA2462, Bxe_A0567, Bcep1808_0613, BPSL2947, Bamb_0540, Bphy_2597, Bcep18194_A3731, bglu_1g05370)
- dctA (C4-dicarboxylate transport protein): 8 of 8 genomes (BMA2461, Bxe_A0568, Bcep1808_0614, BPSL2946, Bamb_0541, Bphy_2596, Bcep18194_A3732, bglu_1g05380)
- allH (Allantoicase (EC 3.5.3.4)): 8 of 8 genomes (BMA2460, Bxe_A0569, Bcep1808_0615, BPSL2945, Bamb_0542, Bphy_2595, Bcep18194_A3733, bglu_1g05390)
- ureH (Ureidoglycolate hydrolase (EC 3.5.3.19)): 7 of 8 genomes (Bxe_A0570, Bcep1808_0616, BPSL2944, Bamb_0543, Bphy_2594, Bcep18194_A3734, bglu_1g05400)
